UMP biosynthesis via de novo pathway in Rhizobium rhizogenes (strain K84 / ATCC BAA-868) (Agrobacterium radiobacter)

Class: Pyrimidine metabolism

Sub-pathway: (S)-dihydroorotate from bicarbonate
Step 2 of 3: Aspartate carbamoyltransferase catalytic subunit, gene pyrB (Arad_1897), UniProt B9JDM0, EC 2.1.3.2
  carbamoyl phosphate + L-aspartate = N-carbamoyl-L-aspartate + phosphate + H(+) [RHEA:20013]
  Function: Catalyzes the condensation of carbamoyl phosphate and aspartate to form carbamoyl aspartate and inorganic phosphate, the committed step in the de novo pyrimidine nucleotide biosynthesis pathway.
  Evidence for the pathway: by sequence model
Step 3 of 3: Dihydroorotase, gene pyrC (Arad_0740), UniProt B9J8H5, EC 3.5.2.3
  (S)-dihydroorotate + H2O = N-carbamoyl-L-aspartate + H(+) [RHEA:24296]
  Cofactors: Zn(2+)
  Function: Catalyzes the reversible cyclization of carbamoyl aspartate to dihydroorotate.
  Evidence for the pathway: by sequence model

Sub-pathway: orotate from (S)-dihydroorotate (quinone route)
Step 1 of 1: Dihydroorotate dehydrogenase (quinone), gene pyrD (Arad_0791), UniProt B9J901, EC 1.3.5.2
  (S)-dihydroorotate + a quinone = orotate + a quinol [RHEA:30187]
  Cofactors: FMN
  Location: Cell membrane; Peripheral membrane protein
  Function: Catalyzes the conversion of dihydroorotate to orotate with quinone as electron acceptor.
  Evidence for the pathway: by sequence model

Sub-pathway: UMP from orotate
Step 1 of 2: Orotate phosphoribosyltransferase, gene pyrE (Arad_0742), UniProt B9J8H7, EC 2.4.2.10
  orotidine 5'-phosphate + diphosphate = orotate + 5-phospho-alpha-D-ribose 1-diphosphate [RHEA:10380]
  Cofactors: Mg(2+)
  Evidence for the pathway: by sequence model
Step 2 of 2: Orotidine 5'-phosphate decarboxylase, gene pyrF (Arad_0538), UniProt B9J7M8, EC 4.1.1.23
  orotidine 5'-phosphate + H(+) = UMP + CO2 [RHEA:11596]
  Evidence for the pathway: by sequence model
